Regulated entity: ADCY10
Type: protein
Organism: Homo sapiens
Identifier: Q96PN6
Protein name: Adenylate cyclase type 10

Curated causal relations that act on it:
- NF1 (Neurofibromin) up-regulates ADCY10 (indirect).
  Evidence (PMID 24431436; Homo sapiens): Nf1encodes neurofibromin, a protein with multiple functions including ras inactivation (ras gtpase-activating protein or rasgap) and adenylyl cyclase (ac) activation
- hydrogencarbonate (small molecule) up-regulates the activity of ADCY10 by chemical activation.
  Evidence (PMID 31827278; Homo sapiens, HeLa cell): In these cells, trafficking of V-ATPase to the plasma membrane has been shown to be mediated by activation of bicarbonate-dependent soluble adenylate cyclase (sAC), which increases cAMP levels, thereby activating protein kinase A (PKA)